Pathway figure: Possible antioxidant signaling pathways regulating dexamethasone-induced muscle apoptosis by quercetin
Paper: Effect of Quercetin on Dexamethasone-Induced C2C12 Skeletal Muscle Cell Injury. Chun Chen, et al. Molecules. 2020 Jul;25(14):3267. PMC7397304, F6
Text mining of the figure suggests these Homo sapiens genes: BAX, BAD, FOXO1, SMAD2

Caption: Possible antioxidant signaling pathways regulating dexamethasone-induced muscle apoptosis by quercetin. Pathway-1 was described in previous studies as the PI3K/Akt pathway [], and pathway-2 was demonstrated in our study to regulate mitochondrial caspase-dependent apoptosis.
